# HCK (HCK proto-oncogene, Src family tyrosine kinase)

Organism: Homo sapiens
Source: Phospho.ELM

Substrates and sites (6):
- ADAM15 (ADAM metallopeptidase domain 15): Y715 LLVLVMLGASYWYRARLHQRL; PMID 11741929
- BCR (BCR activator of RhoGEF and GTPase): Y177 QPGADAEKPFYVNVEFHHERG; PMID 16912036
- HCK (HCK proto-oncogene, Src family tyrosine kinase): Y209 KIRTLDNGGFYISPRSTFSTL; Y411 GLARVIEDNEYTAREGAKFPI; Y522 DDFYTATESQYQQQP; PMID 10644735
- RAPGEF1 (Rap guanine nucleotide exchange factor 1): Y504 QSTAPIPSVPYAPFAAILPFQ; PMID 14551197, 15320955
- STAT5B (signal transducer and activator of transcription 5B): Y699 ESATAKAVDGYVKPQIKQVVP; PMID 12411494
- WAS (WASP actin nucleation promoting factor): Y291 LTDAETSKLIYDFIEDQGGLE; PMID 12235133
